Pathway figure: The pathway for isobutanol production and mechanism of BmoR-based biosensor response to isobutanol via detection of GFP fluorescence
Paper: Establishment of BmoR-based biosensor to screen isobutanol overproducer. Huan Yu, et al. Microb Cell Fact. 2019;18:30. PMC6366067, F1

Caption: The pathway for isobutanol production and mechanism of BmoR-based biosensor response to isobutanol via detection of GFP fluorescence. AlsS, acetolactate synthase; IlvC, acetohydroxy acid isomeroreductase; IlvD, dihydroxy-acid dehydratase; IlvE, branched-chain-amino-acid transaminase; Kivd, ketoisovalerate decarboxylase; AdhA, alcohol dehydrogenase. PbmoR, a constitutive promoter to regulate the BmoR expression. Promoter Pbmo drove the GFP expression and was regulated by BmoR protein. Isobutanol generated from glucose bound to BmoR and then activated Eσ54 closed complex to induce the transcription initiation of Pbmo
